SEED subsystem: CBSS-1313.3.peg.391

Functional roles, each with the reactions it catalyses.

Shikimate 5-dehydrogenase I alpha (EC 1.1.1.25)
  rxn01740: NADP + Shikimate <=> NADPH + H+ + 3-Dehydroshikimate
Nicotinate-nucleotide adenylyltransferase (EC 2.7.7.18)
  rxn02155: ATP + H+ + Nicotinate ribonucleotide <=> PPi + Deamido-NAD
SSU ribosomal protein S20p
  rxn13782: (nothing) <=> Protein biosynthesis
DNA polymerase III delta subunit (EC 2.7.7.7)
  rxn13783: (nothing) <=> DNA replication

Class: Clustering-based subsystems